Col26a1 (MGI:MGI:2155345)
Organism: Mus musculus
Type: Gene Ontology causal activity model

Annotated activities:
- Col26a1 acts causally upstream of or within positive regulation of cell-substrate adhesion [PMID 18757743]
- Col26a1 has protein binding; input Emid1 [PMID 12221002]
- Col26a1 has protein binding; input Col26a1 [PMID 12221002]
Other statements:
- Col26a1 (located in Golgi apparatus) [PMID 12221002]
- Col26a1 (located in endoplasmic reticulum) [PMID 12221002]
- Col26a1 (located in extracellular matrix) [PMID 12221002]